One subsystem of Oliveira2022 - GSM Model of the Xylella fastidiosa’s_iMS508 (BioModels MODEL2205020002), a genome-scale metabolic model of Xylella fastidiosa: 3 reactions and 6 genes.

1. (S)-3-Hydroxybutanoyl-CoA<=>Crotonoyl-CoA+H2O, EC 4.2.1.17
   (S)-3-Hydroxybutanoyl-CoA <-> H2O + Crotonoyl-CoA  (cytoplasmic)
   Genes: B9J09_RS09120

2. 2-Oxoadipate+CoA+NAD+=>Glutaryl-CoA+CO2+NADH+H+, EC 2.3.1.61, 1.2.4.2, 1.8.1.4
   CoA + 2-Oxoadipate + NAD+ -> Glutaryl-CoA + CO2 + NADH + H+  (cytoplasmic)
   Genes: (B9J09_RS07110 and B9J09_RS07115 and B9J09_RS10170) or (B9J09_RS07110 and B9J09_RS07115 and B9J09_RS07125)

3. 23-Hydroxyanthranilate+4Oxygen=>Cinnavalininate+2O2.-+2Hydrogenperoxide+2H+, EC 1.11.1.21, 1.11.1.6
   2 3-Hydroxyanthranilate + 4 Oxygen -> Cinnavalininate + 2 Hydrogen peroxide + 2 O2.- + 2 H+  (cytoplasmic)
   Genes: katG [B9J09_RS03760]

Subsystem: Tryptophan metabolism